Reaction: PMF (MNXM01) [side 1] + xanthosine (MNXM1103769) [side 1] = PMF (MNXM01) [side 2] + xanthosine (MNXM1103769) [side 2]
Mass and charge balanced. Transport between compartments.

The same reaction in each source database:
- BiGG: H+ [cytosol] + Xanthosine [cytosol] = H+ [extracellular] + Xanthosine [extracellular]
- BiGG: H+ [cytosol] + Xanthosine [cytosol] = H+ [periplasm] + Xanthosine [periplasm]
- MetaCyc: H+ [outside] + xanthosine [outside] => H+ [inside] + xanthosine [inside]
- Rhea: xanthosine(in) + H(+)(in) = xanthosine(out) + H(+)(out)
- ModelSEED: H+ [outside] + Xanthosine [outside] = H+ [inside] + Xanthosine [inside]
- VMH: h [extracellular] + xanthosine [extracellular] => h [cytosol] + xanthosine [cytosol]
- VMH: h [periplasm] + xanthosine [periplasm] => h [cytosol] + xanthosine [cytosol]

Names: Xanthosine transport in via proton symport; Xanthosine transport via proton symport (periplasm); xanthosine:proton symport; TRANS-RXNBWI-115572.ce.maizeexp.XANTHOSINE_XANTHOSINE; TRANS-RXN-31.cp; Transport of xanthosine; Xanthosine transport via proton symport; xanthosine transport in via proton symport

Source identifiers: BiGG XTSNt2, BiGG XTSNt2rpp, MetaCyc TRANS-RXN-31, Rhea 28939, ModelSEED rxn05680, ModelSEED rxn09381, VMH XTSNt2r, VMH XTSNt2rpp
MetaNetX MNXR189026
